# Halofantrine Action Pathway (PW127437)

Organism: Homo sapiens
Category: Drug Action

## Description
Halofantrine is an synthetic antimalarial used for the treatment of severe malaria. It is effective against multi drug resistant (including mefloquine resistant) P. falciparum malaria. The mechanism of action of Halofantrine may be similar to that of chloroquine, quinine, and mefloquine; by forming toxic complexes with ferritoporphyrin IX that damage the membrane of the parasite. The plasmodium falciparum invades the erythrocytes in blood. Halofantrine accumulates in the parasite’s food vacuole and inhibits the enzyme heme ligase. Heme ligase is involved in hemoglobin breakdown. Hemoglobin from the erythrocyte is broken down in the digestive vacuole of the parasite. Hemoglobin is first broken down into heme and globin. Globin is further broken down to amino acids which are used by the parasite for nutrition and protein synthesis. Therefore, hemoglobin breakdown is essential for the parasite survival. The heme from hemoglobin is toxic to the parasite and is further broken down by heme ligase to detoxify heme. By halofantrine inhibiting heme ligase, there is a build up of heme in the parasite vacuole which becomes toxic to the parasite, thereby killing it.

## Proteins
Hemoglobin subunit alpha (HBA1, P69905); Hemoglobin subunit beta (HBB, P68871); V-type proton ATPase catalytic subunit A (ATP6V1A, P38606)

## Genes in the diagram
vapA

## Compounds and other labels in the diagram
Adenosine diphosphate; Adenosine triphosphate; Amino acids; Halofantrine; Hydrogen Ion; L-amino acid; Phosphate; Protein; Water

## References
PMID 17139284, PMID 17016423, PMID 3240320, PMID 10212997, PMID 10403519, PMID 18508124, PMID 14967191, PMID 29126136